# alpha-fluoro-beta-ureidopropionic acid amidohydrolase
KEGG reaction R08228

## Equation
alpha-Fluoro-beta-ureidopropionic acid + H2O <=> alpha-Fluoro-beta-alanine + CO2 + Ammonia

## Compounds
H2O (C00001, H2O)
CO2 (C00011, CO2)
Ammonia (C00014, NH3)
alpha-Fluoro-beta-ureidopropionic acid (C16631, C4H7FN2O3)
alpha-Fluoro-beta-alanine (C16632, C3H6FNO2)

## Substrate-product pairs
alpha-Fluoro-beta-ureidopropionic acid / alpha-Fluoro-beta-alanine (RC00096)

## Pathways
Drug metabolism - other enzymes (map00983)

## Enzymes
beta-ureidopropionase (EC 3.5.1.6)

## Orthologs
beta-ureidopropionase (UPB1, pydC, K01431): human UPB1; Arabidopsis BETA-UP
